A compound

[Properties]
Formula: C29H35NO2
Exact mass: 429.2668
Mol weight: 429.5937

This compound is UK 78282.
KEGG compound C13848

[Cross-references]
PubChem: 854093
ChEBI: 35042
NIKKAJI: J1.102.194H
